Drug group: Gadodiamide
KEGG drug group DG01184

[Members]
  D04284  Gadodiamide (USP/INN)
  D01645  Gadodiamide hydrate (JAN)  <US>

[Comment]
  ATC code: V08CA03
